OR4A47 (olfactory receptor, family 4, subfamily A, member 47)
Signalling relations curated in SPIKE. Organism: Homo sapiens.

- Member of: Olfactory receptors-F4 (family)